# PDX1 (pancreatic and duodenal homeobox 1)

Organism: Homo sapiens
Source: HTRIdb
Content: experimentally verified transcription factor binding to human genes, grouped by technique and paper

Chromatin Immunoprecipitation, PMID 11590182 (1):
- PDX1 (pancreatic and duodenal homeobox 1)

Electrophoretic Mobility Shift Assay, PMID 8866550 (1):
GCK
